Pathway: thiamine diphosphate biosynthesis
Organism: Bordetella avium (strain 197N)

Class: Cofactor biosynthesis

Member: Phosphomethylpyrimidine synthase, gene thiC (BAV0251), UniProt Q2L083, EC 4.1.99.17
  5-amino-1-(5-phospho-beta-D-ribosyl)imidazole + S-adenosyl-L-methionine = 4-amino-2-methyl-5-(phosphooxymethyl)pyrimidine + CO + 5'-deoxyadenosine + formate + L-methionine + 3 H(+) [RHEA:24840]
  Cofactors: [4Fe-4S] cluster
  Evidence for the pathway: by sequence model
Member: Thiazole synthase, gene thiG (BAV3069), UniProt Q2KUI1, EC 2.8.1.10
  [ThiS sulfur-carrier protein]-C-terminal-Gly-aminoethanethioate + 2-iminoacetate + 1-deoxy-D-xylulose 5-phosphate = [ThiS sulfur-carrier protein]-C-terminal Gly-Gly + 2-[(2R,5Z)-2-carboxy-4-methylthiazol-5(2H)-ylidene]ethyl phosphate + 2 H2O + H(+) [RHEA:26297]
  Location: Cytoplasm
  Evidence for the pathway: by sequence model

Sub-pathway: thiamine phosphate from 4-amino-2-methyl-5-diphosphomethylpyrimidine and 4-methyl-5-(2-phosphoethyl)-thiazole
Step 1 of 1: Thiamine-phosphate synthase, gene thiE (BAV3015), UniProt Q2KUS6, EC 2.5.1.3
  2-[(2R,5Z)-2-carboxy-4-methylthiazol-5(2H)-ylidene]ethyl phosphate + 4-amino-2-methyl-5-(diphosphooxymethyl)pyrimidine + 2 H(+) = thiamine phosphate + CO2 + diphosphate [RHEA:47844]
  2-(2-carboxy-4-methylthiazol-5-yl)ethyl phosphate + 4-amino-2-methyl-5-(diphosphooxymethyl)pyrimidine + 2 H(+) = thiamine phosphate + CO2 + diphosphate [RHEA:47848]
  4-methyl-5-(2-phosphooxyethyl)-thiazole + 4-amino-2-methyl-5-(diphosphooxymethyl)pyrimidine + H(+) = thiamine phosphate + diphosphate [RHEA:22328]
  Cofactors: Mg(2+)
  Evidence for the pathway: by sequence model
